Lrp8: innate immunity interactions
Curated in InnateDB. Organism: Mus musculus.

Neurod2 interacts with Lrp8 (physical association; Lrp8 dna). chromatin immunoprecipitation assay, embryonic brain, PMID 26341353